4-Chlorocatechol + Oxygen <=> 3-Chloro-cis,cis-muconate
KEGG reaction R04258

Equation
4-Chlorocatechol + Oxygen <=> 3-Chloro-cis,cis-muconate

Compounds
  Oxygen (C00007, O2)
  4-Chlorocatechol (C02375, C6H5ClO2)
  3-Chloro-cis,cis-muconate (C03585, C6H5ClO4)

Substrate-product pairs
  4-Chlorocatechol / 3-Chloro-cis,cis-muconate (RC00388)

Pathways
  Chlorocyclohexane and chlorobenzene degradation (map00361)
  Microbial metabolism in diverse environments (map01120)

Enzymes
  1.99.2.3 Transferred to (EC 1.13.11.1)

Orthologs
  catechol 1,2-dioxygenase (catA, K03381)

Comment
  catechol 1,2-dioxygenase

Cross-references
  RHEA: 48579
